glycine biosynthesis III
GO-CAM causal activity model. Organism: Saccharomyces cerevisiae S288C.

Activities:
1. L-alanine:glyoxylate transaminase activity, enabled by AGX1 [automatically integrated combinatorial, direct assay: GO_REF:0000123, PMID 16226833]
   glyoxylate + L-alanine zwitterion => pyruvate + glycine zwitterion [GO_REF:0000123]
   occurs in: cytosol [GO_REF:0000123]
   part of: glycine biosynthetic process [GO_REF:0000123]

Gene products: AGX1